iECO26_1355: Glycerophospholipid Metabolism (part 2 of 2)
Organism: Escherichia coli O26:H11 str. 11368
246 reactions and 24 genes.

reaction | equation | compartment | EC | gene rule | PMID
2-acyl-glycerophospho-glycerol acyltransferase (n-C18:1) | 2-Acyl-sn-glycero-3-phosphoglycerol (n-C18:1) + ATP + Octadecenoate (n-C18:1) => AMP + Phosphatidylglycerol (dioctadec-11-enoyl, n-C18:1) + Diphosphate | cytosol | - | aas | -
Aldose reductase (acetol) | Acetol cytosol + H+ + Nicotinamide adenine dinucleotide - reduced => (R)-Propane-1,2-diol + Nicotinamide adenine dinucleotide | cytosol | - | gldA | -
Glycerophosphodiester phosphodiesterase (Glycerophosphocholine) | Sn-Glycero-3-phosphocholine + H2O => Choline + Glycerol 3-phosphate + H+ | cytosol | 3.1.4.46, 3.1.4.2 | ugpQ | -
Glycerophosphodiester phosphodiesterase (Glycerophosphocholine) | Sn-Glycero-3-phosphocholine + H2O => Choline + Glycerol 3-phosphate + H+ | periplasm | 3.1.4.46, 3.1.4.2 | glpQ | -
Glycerophosphodiester phosphodiesterase (Glycerophosphoserine) | Glycerophosphoserine + H2O => Glycerol 3-phosphate + H+ + L-Serine | cytosol | 3.1.4.46 | ugpQ | -
Glycerophosphodiester phosphodiesterase (Glycerophosphoserine) | Glycerophosphoserine + H2O => Glycerol 3-phosphate + H+ + L-Serine | periplasm | 3.1.4.46 | glpQ | -
Glycerophosphodiester phosphodiesterase (Glycerophosphoinositol) | Sn-Glycero-3-phospho-1-inositol + H2O => Glycerol 3-phosphate + H+ + Myo-Inositol | cytosol | 3.1.4.44 | ugpQ | -
Glycerophosphodiester phosphodiesterase (Glycerophosphoinositol) | Sn-Glycero-3-phospho-1-inositol + H2O => Glycerol 3-phosphate + H+ + Myo-Inositol | periplasm | 3.1.4.44 | glpQ | -
Lysophospholipase L2 (2-acylglycerophosphoethanolamine, n-C18:1) | 2-Acyl-sn-glycero-3-phosphoethanolamine (n-C18:1) + H2O => Sn-Glycero-3-phosphoethanolamine + H+ + Octadecenoate (n-C18:1) | cytosol | - | pldB | -
Lysophospholipase L2 (2-acylglycerophosphoglycerol, n-C12:0) | 2-Acyl-sn-glycero-3-phosphoglycerol (n-C12:0) + H2O => Dodecanoate (n-C12:0) + Glycerophosphoglycerol + H+ | cytosol | - | pldB | -
Lysophospholipase L2 (2-acylglycerophosphoglycerol, n-C14:0) | 2-Acyl-sn-glycero-3-phosphoglycerol (n-C14:0) + H2O => Glycerophosphoglycerol + H+ + Tetradecanoate (n-C14:0) | cytosol | - | pldB | -
Lysophospholipase L2 (2-acylglycerophosphoglycerol, n-C14:1) | 2-Acyl-sn-glycero-3-phosphoglycerol (n-C14:1) + H2O => Glycerophosphoglycerol + H+ + Tetradecenoate (n-C14:1) | cytosol | - | pldB | -
Lysophospholipase L2 (2-acylglycerophosphoglycerol, n-C16:0) | 2-Acyl-sn-glycero-3-phosphoglycerol (n-C16:0) + H2O => Glycerophosphoglycerol + H+ + Hexadecanoate (n-C16:0) | cytosol | - | pldB | -
Lysophospholipase L2 (2-acylglycerophosphoglycerol, n-C16:1) | 2-Acyl-sn-glycero-3-phosphoglycerol (n-C16:1) + H2O => Glycerophosphoglycerol + H+ + Hexadecenoate (n-C16:1) | cytosol | - | pldB | -
Lysophospholipase L2 (2-acylglycerophosphoglycerol, n-C18:0) | 2-Acyl-sn-glycero-3-phosphoglycerol (n-C18:0) + H2O => Glycerophosphoglycerol + H+ + Octadecanoate (n-C18:0) | cytosol | - | pldB | -
Lysophospholipase L2 (2-acylglycerophosphoglycerol, n-C18:1) | 2-Acyl-sn-glycero-3-phosphoglycerol (n-C18:1) + H2O => Glycerophosphoglycerol + H+ + Octadecenoate (n-C18:1) | cytosol | - | pldB | -
Lysophospholipase L2 (2-acylglycerophosphotidate, n-C12:0) | 2-dodecanoyl-sn-glycerol 3-phosphate + H2O => Dodecanoate (n-C12:0) + Glycerol 3-phosphate + 2 H+ | cytosol | 3.1.1.5 | pldB | -
Lysophospholipase L2 (2-acylglycerophosphotidate, n-C14:0) | 2-tetradecanoyl-sn-glycerol 3-phosphate + H2O => Glycerol 3-phosphate + 2 H+ + Tetradecanoate (n-C14:0) | cytosol | 3.1.1.5 | pldB | -
Lysophospholipase L2 (2-acylglycerophosphotidate, n-C14:1) | 2-tetradec-7-enoyl-sn-glycerol 3-phosphate + H2O => Glycerol 3-phosphate + 2 H+ + Tetradecenoate (n-C14:1) | cytosol | 3.1.1.5 | pldB | -
Lysophospholipase L2 (2-acylglycerophosphotidate, n-C16:0) | 2-hexadecanoyl-sn-glycerol 3-phosphate + H2O => Glycerol 3-phosphate + 2 H+ + Hexadecanoate (n-C16:0) | cytosol | 3.1.1.5 | pldB | -
Lysophospholipase L2 (2-acylglycerophosphotidate, n-C16:1) | 2-hexadec-9-enoyl-sn-glycerol 3-phosphate + H2O => Glycerol 3-phosphate + 2 H+ + Hexadecenoate (n-C16:1) | cytosol | - | pldB | -
Lysophospholipase L2 (2-acylglycerophosphotidate, n-C18:0) | 2-octadecanoyl-sn-glycerol 3-phosphate + H2O => Glycerol 3-phosphate + 2 H+ + Octadecanoate (n-C18:0) | cytosol | 3.1.1.5 | pldB | -
Lysophospholipase L2 (2-acylglycerophosphotidate, n-C18:1) | 2-octadec-11-enoyl-sn-glycerol 3-phosphate + H2O => Glycerol 3-phosphate + 2 H+ + Octadecenoate (n-C18:1) | cytosol | - | pldB | -
Lysophospholipase L2 (2-acylglycerophosphoethanolamine, n-C12:0) | 2-Acyl-sn-glycero-3-phosphoethanolamine (n-C12:0) + H2O => Dodecanoate (n-C12:0) + Sn-Glycero-3-phosphoethanolamine + H+ | cytosol | - | pldB | -
Lysophospholipase L2 (2-acylglycerophosphoethanolamine, n-C14:0) | 2-Acyl-sn-glycero-3-phosphoethanolamine (n-C14:0) + H2O => Sn-Glycero-3-phosphoethanolamine + H+ + Tetradecanoate (n-C14:0) | cytosol | - | pldB | -
Lysophospholipase L2 (2-acylglycerophosphoethanolamine, n-C14:1) | 2-Acyl-sn-glycero-3-phosphoethanolamine (n-C14:1) + H2O => Sn-Glycero-3-phosphoethanolamine + H+ + Tetradecenoate (n-C14:1) | cytosol | - | pldB | -
Lysophospholipase L2 (2-acylglycerophosphoethanolamine, n-C16:0) | 2-Acyl-sn-glycero-3-phosphoethanolamine (n-C16:0) + H2O => Sn-Glycero-3-phosphoethanolamine + H+ + Hexadecanoate (n-C16:0) | cytosol | 3.1.1.5 | pldB | -
Lysophospholipase L2 (2-acylglycerophosphoethanolamine, n-C16:1) | 2-Acyl-sn-glycero-3-phosphoethanolamine (n-C16:1) + H2O => Sn-Glycero-3-phosphoethanolamine + H+ + Hexadecenoate (n-C16:1) | cytosol | - | pldB | -
Lysophospholipase L2 (2-acylglycerophosphoethanolamine, n-C18:0) | 2-Acyl-sn-glycero-3-phosphoethanolamine (n-C18:0) + H2O => Sn-Glycero-3-phosphoethanolamine + H+ + Octadecanoate (n-C18:0) | cytosol | 3.1.1.5 | pldB | -
Phosphatidylglycerol phosphate phosphatase (periplasm, n-C14:0) | H2O + Phosphatidylglycerophosphate (didodecanoyl, n-C12:0) => Phosphatidylglycerol (didodecanoyl, n-C12:0) + Phosphate | periplasm | 3.1.3.27 | pgpA or pgpB | -
Cardiolipin synthase (periplasmic, n-C12:0) | 2 Phosphatidylglycerol (didodecanoyl, n-C12:0) <=> Cardiolipin (tetradodecanoyl, n-C12:0) + Glycerol | periplasm | - | ybhO or cls | -
Cardiolipin hydrolase (periplasm, n-C12:0) | Cardiolipin (tetradodecanoyl, n-C12:0) + H2O => H+ + 1,2-didodecanoyl-sn-glycerol 3-phosphate + Phosphatidylglycerol (didodecanoyl, n-C12:0) | periplasm | - | - | -
Phosphatidate phosphatase (periplasmic, n-C12:0) | H2O + 1,2-didodecanoyl-sn-glycerol 3-phosphate => 1,2-Diacyl-sn-glycerol (didodecanoyl, n-C12:0) + Phosphate | periplasm | - | pgpB | -
Phospholipase A2 (phosphatidate, n-C12:0) (periplasm) | H2O + 1,2-didodecanoyl-sn-glycerol 3-phosphate => 1-dodecanoyl-sn-glycerol 3-phosphate + Dodecanoate (n-C12:0) + H+ | periplasm | 3.1.1.4 | pldA | -
Lysophospholipase L1 (2-acylglycerophosphotidate, n-C12:0) (periplasm) | 1-dodecanoyl-sn-glycerol 3-phosphate + H2O => Dodecanoate (n-C12:0) + Glycerol 3-phosphate + H+ | periplasm | 3.1.1.5 | tesA | -
Phospholipase A1 (phosphatidate, n-C12:0) (periplasm) | H2O + 1,2-didodecanoyl-sn-glycerol 3-phosphate => 2-dodecanoyl-sn-glycerol 3-phosphate + Dodecanoate (n-C12:0) | periplasm | 3.1.1.32 | pldA | -
Phospholipase A1 (phosphatidylglycerol, n-C12:0) (periplasm) | H2O + Phosphatidylglycerol (didodecanoyl, n-C12:0) => 2-Acyl-sn-glycero-3-phosphoglycerol (n-C12:0) + Dodecanoate (n-C12:0) + H+ | periplasm | - | pldA | -
Phospholipase A2 (phosphatidylglycerol, n-C12:0) (periplasm) | H2O + Phosphatidylglycerol (didodecanoyl, n-C12:0) => 1-Acyl-sn-glycero-3-phosphoglycerol (n-C12:0) + Dodecanoate (n-C12:0) + H+ | periplasm | - | pldA | -
Lysophospholipase L1 (2-acylglycerophosphoglycerol, n-C12:0) (periplasm) | 1-Acyl-sn-glycero-3-phosphoglycerol (n-C12:0) + H2O => Dodecanoate (n-C12:0) + Glycerophosphoglycerol + H+ | periplasm | - | tesA | -
Glycerophosphodiester phosphodiesterase (Glycerophosphoglycerol) | Glycerophosphoglycerol + H2O => Glycerol 3-phosphate + Glycerol + H+ | periplasm | 3.1.4.46 | glpQ | -
Cardiolipin synthase (periplasmic, n-C14:0) | 2 Phosphatidylglycerol (ditetradecanoyl, n-C14:0) <=> Cardiolipin (tetratetradecanoyl, n-C14:0) + Glycerol | periplasm | - | cls or ybhO | -
Cardiolipin hydrolase (periplasm, n-C14:0) | Cardiolipin (tetratetradecanoyl, n-C14:0) + H2O => H+ + 1,2-ditetradecanoyl-sn-glycerol 3-phosphate + Phosphatidylglycerol (ditetradecanoyl, n-C14:0) | periplasm | - | - | -
Phosphatidate phosphatase (periplasmic, n-C14:0) | H2O + 1,2-ditetradecanoyl-sn-glycerol 3-phosphate => 1,2-Diacyl-sn-glycerol (ditetradecanoyl, n-C14:0) + Phosphate | periplasm | - | pgpB | -
Phospholipase A2 (phosphatidate, n-C14:0) (periplasm) | H2O + 1,2-ditetradecanoyl-sn-glycerol 3-phosphate => 1-tetradecanoyl-sn-glycerol 3-phosphate + H+ + Tetradecanoate (n-C14:0) | periplasm | 3.1.1.4 | pldA | -
Lysophospholipase L1 (2-acylglycerophosphotidate, n-C14:0) (periplasm) | 1-tetradecanoyl-sn-glycerol 3-phosphate + H2O => Glycerol 3-phosphate + H+ + Tetradecanoate (n-C14:0) | periplasm | 3.1.1.5 | tesA | -
Phospholipase A1 (phosphatidate, n-C14:0) (periplasm) | H2O + 1,2-ditetradecanoyl-sn-glycerol 3-phosphate => 2-tetradecanoyl-sn-glycerol 3-phosphate + Tetradecanoate (n-C14:0) | periplasm | 3.1.1.32 | pldA | -
Phospholipase A1 (phosphatidylglycerol, n-C14:0) (periplasm) | H2O + Phosphatidylglycerol (ditetradecanoyl, n-C14:0) => 2-Acyl-sn-glycero-3-phosphoglycerol (n-C14:0) + H+ + Tetradecanoate (n-C14:0) | periplasm | - | pldA | -
Phospholipase A2 (phosphatidylglycerol, n-C14:0) (periplasm) | H2O + Phosphatidylglycerol (ditetradecanoyl, n-C14:0) => 1-Acyl-sn-glycero-3-phosphoglycerol (n-C14:0) + H+ + Tetradecanoate (n-C14:0) | periplasm | - | pldA | -
Lysophospholipase L1 (2-acylglycerophosphoglycerol, n-C14:0) (periplasm) | 1-Acyl-sn-glycero-3-phosphoglycerol (n-C14:0) + H2O => Glycerophosphoglycerol + H+ + Tetradecanoate (n-C14:0) | periplasm | - | tesA | -
Cardiolipin synthase (periplasmic, n-C14:1) | 2 Phosphatidylglycerol (ditetradec-7-enoyl, n-C14:1) <=> Cardiolipin (tetratetradec-7-enoyl, n-C14:1) + Glycerol | periplasm | - | ybhO or cls | -
Cardiolipin hydrolase (periplasm, n-C14:1) | Cardiolipin (tetratetradec-7-enoyl, n-C14:1) + H2O => H+ + 1,2-ditetradec-7-enoyl-sn-glycerol 3-phosphate + Phosphatidylglycerol (ditetradec-7-enoyl, n-C14:1) | periplasm | - | - | -
Phosphatidate phosphatase (periplasmic, n-C14:1) | H2O + 1,2-ditetradec-7-enoyl-sn-glycerol 3-phosphate => 1,2-Diacyl-sn-glycerol (ditetradec-7-enoyl, n-C14:1) + Phosphate | periplasm | - | pgpB | -
Phospholipase A2 (phosphatidate, n-C14:1) (periplasm) | H2O + 1,2-ditetradec-7-enoyl-sn-glycerol 3-phosphate => 1-tetradec-7-enoyl-sn-glycerol 3-phosphate + H+ + Tetradecenoate (n-C14:1) | periplasm | 3.1.1.4 | pldA | -
Lysophospholipase L1 (2-acylglycerophosphotidate, n-C14:1) (periplasm) | 1-tetradec-7-enoyl-sn-glycerol 3-phosphate + H2O => Glycerol 3-phosphate + H+ + Tetradecenoate (n-C14:1) | periplasm | 3.1.1.5 | tesA | -
Phospholipase A1 (phosphatidate, n-C14:1) (periplasm) | H2O + 1,2-ditetradec-7-enoyl-sn-glycerol 3-phosphate => 2-tetradec-7-enoyl-sn-glycerol 3-phosphate + Tetradecenoate (n-C14:1) | periplasm | 3.1.1.32 | pldA | -
Phospholipase A1 (phosphatidylglycerol, n-C14:1) (periplasm) | H2O + Phosphatidylglycerol (ditetradec-7-enoyl, n-C14:1) => 2-Acyl-sn-glycero-3-phosphoglycerol (n-C14:1) + H+ + Tetradecenoate (n-C14:1) | periplasm | - | pldA | -
Phospholipase A2 (phosphatidylglycerol, n-C14:1) (periplasm) | H2O + Phosphatidylglycerol (ditetradec-7-enoyl, n-C14:1) => 1-Acyl-sn-glycero-3-phosphoglycerol (n-C14:1) + H+ + Tetradecenoate (n-C14:1) | periplasm | - | pldA | -
Lysophospholipase L1 (2-acylglycerophosphoglycerol, n-C14:1) (periplasm) | 1-Acyl-sn-glycero-3-phosphoglycerol (n-C14:1) + H2O => Glycerophosphoglycerol + H+ + Tetradecenoate (n-C14:1) | periplasm | - | tesA | -
Cardiolipin synthase (periplasmic, n-C16:0) | 2 Phosphatidylglycerol (dihexadecanoyl, n-C16:0) <=> Cardiolipin (tetrahexadecanoyl, n-C16:0) + Glycerol | periplasm | - | ybhO or cls | -
Cardiolipin hydrolase (periplasm, n-C16:0) | Cardiolipin (tetrahexadecanoyl, n-C16:0) + H2O => H+ + 1,2-dihexadecanoyl-sn-glycerol 3-phosphate + Phosphatidylglycerol (dihexadecanoyl, n-C16:0) | periplasm | - | - | -
Phosphatidate phosphatase (periplasmic, n-C16:0) | H2O + 1,2-dihexadecanoyl-sn-glycerol 3-phosphate => 1,2-Diacyl-sn-glycerol (dihexadecanoyl, n-C16:0) + Phosphate | periplasm | 3.1.3.4 | pgpB | -
Phospholipase A2 (phosphatidate, n-C16:0) (periplasm) | H2O + 1,2-dihexadecanoyl-sn-glycerol 3-phosphate => 1-hexadecanoyl-sn-glycerol 3-phosphate + H+ + Hexadecanoate (n-C16:0) | periplasm | 3.1.1.4 | pldA | -
Lysophospholipase L1 (2-acylglycerophosphotidate, n-C16:0) (periplasm) | 1-hexadecanoyl-sn-glycerol 3-phosphate + H2O => Glycerol 3-phosphate + H+ + Hexadecanoate (n-C16:0) | periplasm | 3.1.1.5 | tesA | -
Phospholipase A1 (phosphatidate, n-C16:0) (periplasm) | H2O + 1,2-dihexadecanoyl-sn-glycerol 3-phosphate => 2-hexadecanoyl-sn-glycerol 3-phosphate + Hexadecanoate (n-C16:0) | periplasm | 3.1.1.32 | pldA | -
Phospholipase A1 (phosphatidylglycerol, n-C16:0) (periplasm) | H2O + Phosphatidylglycerol (dihexadecanoyl, n-C16:0) => 2-Acyl-sn-glycero-3-phosphoglycerol (n-C16:0) + H+ + Hexadecanoate (n-C16:0) | periplasm | - | pldA | -
Phospholipase A2 (phosphatidylglycerol, n-C16:0) (periplasm) | H2O + Phosphatidylglycerol (dihexadecanoyl, n-C16:0) => 1-Acyl-sn-glycero-3-phosphoglycerol (n-C16:0) + H+ + Hexadecanoate (n-C16:0) | periplasm | - | pldA | -
Lysophospholipase L1 (2-acylglycerophosphoglycerol, n-C16:0) (periplasm) | 1-Acyl-sn-glycero-3-phosphoglycerol (n-C16:0) + H2O => Glycerophosphoglycerol + H+ + Hexadecanoate (n-C16:0) | periplasm | - | tesA | -
Cardiolipin synthase (periplasmic, n-C16:1) | 2 Phosphatidylglycerol (dihexadec-9-enoyl, n-C16:1) <=> Cardiolipin (tetrahexadec-9-enoyl, n-C16:1) + Glycerol | periplasm | - | cls or ybhO | -
Cardiolipin hydrolase (periplasm, n-C16:1) | Cardiolipin (tetrahexadec-9-enoyl, n-C16:1) + H2O => H+ + 1,2-dihexadec-9-enoyl-sn-glycerol 3-phosphate + Phosphatidylglycerol (dihexadec-9-enoyl, n-C16:1) | periplasm | - | - | -
Phosphatidate phosphatase (periplasmic, n-C16:1) | H2O + 1,2-dihexadec-9-enoyl-sn-glycerol 3-phosphate => 1,2-Diacyl-sn-glycerol (dihexadec-9-enoyl, n-C16:1) + Phosphate | periplasm | - | pgpB | -
Phospholipase A2 (phosphatidate, n-C16:1) (periplasm) | H2O + 1,2-dihexadec-9-enoyl-sn-glycerol 3-phosphate => 1-hexadec-9-enoyl-sn-glycerol 3-phosphate + H+ + Hexadecenoate (n-C16:1) | periplasm | - | pldA | -
Lysophospholipase L1 (2-acylglycerophosphotidate, n-C16:1) (periplasm) | 1-hexadec-9-enoyl-sn-glycerol 3-phosphate + H2O => Glycerol 3-phosphate + H+ + Hexadecenoate (n-C16:1) | periplasm | - | tesA | -
Phospholipase A1 (phosphatidate, n-C16:1) (periplasm) | H2O + 1,2-dihexadec-9-enoyl-sn-glycerol 3-phosphate => 2-hexadec-9-enoyl-sn-glycerol 3-phosphate + Hexadecenoate (n-C16:1) | periplasm | - | pldA | -
Phospholipase A1 (phosphatidylglycerol, n-C16:1) (periplasm) | H2O + Phosphatidylglycerol (dihexadec-9-enoyl, n-C16:1) => 2-Acyl-sn-glycero-3-phosphoglycerol (n-C16:1) + H+ + Hexadecenoate (n-C16:1) | periplasm | - | pldA | -
Phospholipase A2 (phosphatidylglycerol, n-C16:1) (periplasm) | H2O + Phosphatidylglycerol (dihexadec-9-enoyl, n-C16:1) => 1-Acyl-sn-glycero-3-phosphoglycerol (n-C16:1) + H+ + Hexadecenoate (n-C16:1) | periplasm | - | pldA | -
Lysophospholipase L1 (2-acylglycerophosphoglycerol, n-C16:1) (periplasm) | 1-Acyl-sn-glycero-3-phosphoglycerol (n-C16:1) + H2O => Glycerophosphoglycerol + H+ + Hexadecenoate (n-C16:1) | periplasm | - | tesA | -
Cardiolipin synthase (periplasmic, n-C18:0) | 2 Phosphatidylglycerol (dioctadecanoyl, n-C18:0) <=> Cardiolipin (tetraoctadecanoyl, n-C18:0) + Glycerol | periplasm | - | ybhO or cls | -
Cardiolipin hydrolase (periplasm, n-C18:0) | Cardiolipin (tetraoctadecanoyl, n-C18:0) + H2O => H+ + 1,2-dioctadecanoyl-sn-glycerol 3-phosphate + Phosphatidylglycerol (dioctadecanoyl, n-C18:0) | periplasm | - | - | -
Phosphatidate phosphatase (periplasmic, n-C18:0) | H2O + 1,2-dioctadecanoyl-sn-glycerol 3-phosphate => 1,2-Diacyl-sn-glycerol (dioctadecanoyl, n-C18:0) + Phosphate | periplasm | - | pgpB | -
Phospholipase A2 (phosphatidate, n-C18:0) (periplasm) | H2O + 1,2-dioctadecanoyl-sn-glycerol 3-phosphate => 1-octadecanoyl-sn-glycerol 3-phosphate + H+ + Octadecanoate (n-C18:0) | periplasm | 3.1.1.4 | pldA | -
Lysophospholipase L1 (2-acylglycerophosphotidate, n-C18:0) (periplasm) | 1-octadecanoyl-sn-glycerol 3-phosphate + H2O => Glycerol 3-phosphate + H+ + Octadecanoate (n-C18:0) | periplasm | 3.1.1.5 | tesA | -
Phospholipase A1 (phosphatidate, n-C18:0) (periplasm) | H2O + 1,2-dioctadecanoyl-sn-glycerol 3-phosphate => 2-octadecanoyl-sn-glycerol 3-phosphate + Octadecanoate (n-C18:0) | periplasm | 3.1.1.32 | pldA | -
Phospholipase A1 (phosphatidylglycerol, n-C18:0) (periplasm) | H2O + Phosphatidylglycerol (dioctadecanoyl, n-C18:0) => 2-Acyl-sn-glycero-3-phosphoglycerol (n-C18:0) + H+ + Octadecanoate (n-C18:0) | periplasm | - | pldA | -
Phospholipase A2 (phosphatidylglycerol, n-C18:0) (periplasm) | H2O + Phosphatidylglycerol (dioctadecanoyl, n-C18:0) => 1-Acyl-sn-glycero-3-phosphoglycerol (n-C18:0) + H+ + Octadecanoate (n-C18:0) | periplasm | - | pldA | -
Lysophospholipase L1 (2-acylglycerophosphoglycerol, n-C18:0) (periplasm) | 1-Acyl-sn-glycero-3-phosphoglycerol (n-C18:0) + H2O => Glycerophosphoglycerol + H+ + Octadecanoate (n-C18:0) | periplasm | - | tesA | -
Cardiolipin synthase (periplasmic, n-C18:1) | 2 Phosphatidylglycerol (dioctadec-11-enoyl, n-C18:1) <=> Cardiolipin (tetraoctadec-11-enoyl, n-C18:1) + Glycerol | periplasm | - | ybhO or cls | -
Cardiolipin hydrolase (periplasm, n-C18:1) | Cardiolipin (tetraoctadec-11-enoyl, n-C18:1) + H2O => H+ + 1,2-dioctadec-11-enoyl-sn-glycerol 3-phosphate + Phosphatidylglycerol (dioctadec-11-enoyl, n-C18:1) | periplasm | - | - | -
Phosphatidate phosphatase (periplasmic, n-C18:1) | H2O + 1,2-dioctadec-11-enoyl-sn-glycerol 3-phosphate => 1,2-Diacyl-sn-glycerol (dioctadec-11-enoyl, n-C18:1) + Phosphate | periplasm | - | pgpB | -
Phospholipase A2 (phosphatidate, n-C18:1) (periplasm) | H2O + 1,2-dioctadec-11-enoyl-sn-glycerol 3-phosphate => 1-octadec-11-enoyl-sn-glycerol 3-phosphate + H+ + Octadecenoate (n-C18:1) | periplasm | - | pldA | -
Lysophospholipase L1 (2-acylglycerophosphotidate, n-C18:1) (periplasm) | 1-octadec-11-enoyl-sn-glycerol 3-phosphate + H2O => Glycerol 3-phosphate + H+ + Octadecenoate (n-C18:1) | periplasm | - | tesA | -
Phospholipase A1 (phosphatidate, n-C18:1) (periplasm) | H2O + 1,2-dioctadec-11-enoyl-sn-glycerol 3-phosphate => 2-octadec-11-enoyl-sn-glycerol 3-phosphate + Octadecenoate (n-C18:1) | periplasm | - | pldA | -
Phospholipase A1 (phosphatidylglycerol, n-C18:1) (periplasm) | H2O + Phosphatidylglycerol (dioctadec-11-enoyl, n-C18:1) => 2-Acyl-sn-glycero-3-phosphoglycerol (n-C18:1) + H+ + Octadecenoate (n-C18:1) | periplasm | - | pldA | -
Phospholipase A2 (phosphatidylglycerol, n-C18:1) (periplasm) | H2O + Phosphatidylglycerol (dioctadec-11-enoyl, n-C18:1) => 1-Acyl-sn-glycero-3-phosphoglycerol (n-C18:1) + H+ + Octadecenoate (n-C18:1) | periplasm | - | pldA | -
Lysophospholipase L1 (2-acylglycerophosphoglycerol, n-C18:1) (periplasm) | 1-Acyl-sn-glycero-3-phosphoglycerol (n-C18:1) + H2O => Glycerophosphoglycerol + H+ + Octadecenoate (n-C18:1) | periplasm | - | tesA | -
Phosphatidylglycerol phosphate phosphatase (periplasm, n-C14:0) | H2O + Phosphatidylglycerophosphate (ditetradecanoyl, n-C14:0) => Phosphatidylglycerol (ditetradecanoyl, n-C14:0) + Phosphate | periplasm | - | pgpA or pgpB | -
Phosphatidylglycerol phosphate phosphatase (periplasm, n-C14:1) | H2O + Phosphatidylglycerophosphate (ditetradec-7-enoyl, n-C14:1) => Phosphatidylglycerol (ditetradec-7-enoyl, n-C14:1) + Phosphate | periplasm | - | pgpA or pgpB | -
Phosphatidylglycerol phosphate phosphatase (periplasm, n-C16:0) | H2O + Phosphatidylglycerophosphate (dihexadecanoyl, n-C16:0) => Phosphatidylglycerol (dihexadecanoyl, n-C16:0) + Phosphate | periplasm | 3.1.3.27 | pgpA or pgpB | -
Phospholipase A1 (phosphatidylethanolamine, n-C18:0) (periplasm) | H2O + Phosphatidylethanolamine (dioctadecanoyl, n-C18:0) => 2-Acyl-sn-glycero-3-phosphoethanolamine (n-C18:0) + H+ + Octadecanoate (n-C18:0) | periplasm | 3.1.1.32 | pldA | -
Phospholipase A1 (phosphatidylethanolamine, n-C18:1) (periplasm) | H2O + Phosphatidylethanolamine (dioctadec-11-enoyl, n-C18:1) => 2-Acyl-sn-glycero-3-phosphoethanolamine (n-C18:1) + H+ + Octadecenoate (n-C18:1) | periplasm | - | pldA | -
Phosphatidylglycerol phosphate phosphatase (periplasm, n-C16:1) | H2O + Phosphatidylglycerophosphate (dihexadec-9-enoyl, n-C16:1) => Phosphatidylglycerol (dihexadec-9-enoyl, n-C16:1) + Phosphate | periplasm | 3.1.3.27 | pgpA or pgpB | -
Phosphatidylglycerol phosphate phosphatase (periplasm, n-C18:0) | H2O + Phosphatidylglycerophosphate (dioctadecanoyl, n-C18:0) => Phosphatidylglycerol (dioctadecanoyl, n-C18:0) + Phosphate | periplasm | 3.1.3.27 | pgpA or pgpB | -
Phosphatidylglycerol phosphate phosphatase (periplasm, n-C18:1) | H2O + Phosphatidylglycerophosphate (dioctadec-11-enoyl, n-C18:1) => Phosphatidylglycerol (dioctadec-11-enoyl, n-C18:1) + Phosphate | periplasm | 3.1.3.27 | pgpA or pgpB | -
Phospholipase A2 (phosphatidylethanolamine, n-C12:0) (periplasm) | H2O + Phosphatidylethanolamine (didodecanoyl, n-C12:0) => 1-Acyl-sn-glycero-3-phosphoethanolamine (n-C12:0) + Dodecanoate (n-C12:0) + H+ | periplasm | - | pldA | -
Lysophospholipase L1 (2-acylglycerophosphoethanolamine, n-C12:0) (periplasm) | 1-Acyl-sn-glycero-3-phosphoethanolamine (n-C12:0) + H2O => Dodecanoate (n-C12:0) + Sn-Glycero-3-phosphoethanolamine + H+ | periplasm | - | tesA | -
Glycerophosphodiester phosphodiesterase (Glycerophosphoethanolamine) | Sn-Glycero-3-phosphoethanolamine + H2O => Ethanolamine + Glycerol 3-phosphate + H+ | periplasm | 3.1.4.46, 3.1.4.2 | glpQ | -
Phospholipase A2 (phosphatidylethanolamine, n-C14:0) (periplasm) | H2O + Phosphatidylethanolamine (ditetradecanoyl, n-C14:0) => 1-Acyl-sn-glycero-3-phosphoethanolamine (n-C14:0) + H+ + Tetradecanoate (n-C14:0) | periplasm | - | pldA | -
Lysophospholipase L1 (2-acylglycerophosphoethanolamine, n-C14:0) (periplasm) | 1-Acyl-sn-glycero-3-phosphoethanolamine (n-C14:0) + H2O => Sn-Glycero-3-phosphoethanolamine + H+ + Tetradecanoate (n-C14:0) | periplasm | - | tesA | -
Phospholipase A2 (phosphatidylethanolamine, n-C14:1) (periplasm) | H2O + Phosphatidylethanolamine (ditetradec-7-enoyl, n-C14:1) => 1-Acyl-sn-glycero-3-phosphoethanolamine (n-C14:1) + H+ + Tetradecenoate (n-C14:1) | periplasm | - | pldA | -
Lysophospholipase L1 (2-acylglycerophosphoethanolamine, n-C14:1) (periplasm) | 1-Acyl-sn-glycero-3-phosphoethanolamine (n-C14:1) + H2O => Sn-Glycero-3-phosphoethanolamine + H+ + Tetradecenoate (n-C14:1) | periplasm | - | tesA | -
Phospholipase A2 (phosphatidylethanolamine, n-C16:0) (periplasm) | H2O + Phosphatidylethanolamine (dihexadecanoyl, n-C16:0) => 1-Acyl-sn-glycero-3-phosphoethanolamine (n-C16:0) + H+ + Hexadecanoate (n-C16:0) | periplasm | - | pldA | -
Lysophospholipase L1 (2-acylglycerophosphoethanolamine, n-C16:0) (periplasm) | 1-Acyl-sn-glycero-3-phosphoethanolamine (n-C16:0) + H2O => Sn-Glycero-3-phosphoethanolamine + H+ + Hexadecanoate (n-C16:0) | periplasm | - | tesA | -
Phospholipase A2 (phosphatidylethanolamine, n-C16:1) (periplasm) | H2O + Phosphatidylethanolamine (dihexadec-9enoyl, n-C16:1) => 1-Acyl-sn-glycero-3-phosphoethanolamine (n-C16:1) + H+ + Hexadecenoate (n-C16:1) | periplasm | - | pldA | -
Lysophospholipase L1 (2-acylglycerophosphoethanolamine, n-C16:1) (periplasm) | 1-Acyl-sn-glycero-3-phosphoethanolamine (n-C16:1) + H2O => Sn-Glycero-3-phosphoethanolamine + H+ + Hexadecenoate (n-C16:1) | periplasm | - | tesA | -
Phospholipase A2 (phosphatidylethanolamine, n-C18:0) (periplasm) | H2O + Phosphatidylethanolamine (dioctadecanoyl, n-C18:0) => 1-Acyl-sn-glycero-3-phosphoethanolamine (n-C18:0) + H+ + Octadecanoate (n-C18:0) | periplasm | - | pldA | -
Lysophospholipase L1 (2-acylglycerophosphoethanolamine, n-C18:0) (periplasm) | 1-Acyl-sn-glycero-3-phosphoethanolamine (n-C18:0) + H2O => Sn-Glycero-3-phosphoethanolamine + H+ + Octadecanoate (n-C18:0) | periplasm | - | tesA | -
Phospholipase A2 (phosphatidylethanolamine, n-C18:1) (periplasm) | H2O + Phosphatidylethanolamine (dioctadec-11-enoyl, n-C18:1) => 1-Acyl-sn-glycero-3-phosphoethanolamine (n-C18:1) + H+ + Octadecenoate (n-C18:1) | periplasm | - | pldA | -
Lysophospholipase L1 (2-acylglycerophosphoethanolamine, n-C18:1) (periplasm) | 1-Acyl-sn-glycero-3-phosphoethanolamine (n-C18:1) + H2O => Sn-Glycero-3-phosphoethanolamine + H+ + Octadecenoate (n-C18:1) | periplasm | - | tesA | -
Phospholipase A1 (phosphatidylethanolamine, n-C12:0) (periplasm) | H2O + Phosphatidylethanolamine (didodecanoyl, n-C12:0) => 2-Acyl-sn-glycero-3-phosphoethanolamine (n-C12:0) + Dodecanoate (n-C12:0) + H+ | periplasm | - | pldA | -
Phospholipase A1 (phosphatidylethanolamine, n-C14:0) (periplasm) | H2O + Phosphatidylethanolamine (ditetradecanoyl, n-C14:0) => 2-Acyl-sn-glycero-3-phosphoethanolamine (n-C14:0) + H+ + Tetradecanoate (n-C14:0) | periplasm | - | pldA | -
Phospholipase A1 (phosphatidylethanolamine, n-C14:1) (periplasm) | H2O + Phosphatidylethanolamine (ditetradec-7-enoyl, n-C14:1) => 2-Acyl-sn-glycero-3-phosphoethanolamine (n-C14:1) + H+ + Tetradecenoate (n-C14:1) | periplasm | - | pldA | -
Phospholipase A1 (phosphatidylethanolamine, n-C16:0) (periplasm) | H2O + Phosphatidylethanolamine (dihexadecanoyl, n-C16:0) => 2-Acyl-sn-glycero-3-phosphoethanolamine (n-C16:0) + H+ + Hexadecanoate (n-C16:0) | periplasm | 3.1.1.32 | pldA | -
Phospholipase A1 (phosphatidylethanolamine, n-C16:1) (periplasm) | H2O + Phosphatidylethanolamine (dihexadec-9enoyl, n-C16:1) => 2-Acyl-sn-glycero-3-phosphoethanolamine (n-C16:1) + H+ + Hexadecenoate (n-C16:1) | periplasm | - | pldA | -